One subsystem of Curated model of A. baumannii AYE (BioModels MODEL2406250007), a genome-scale metabolic model of Acinetobacter baumannii AYE: 15 reactions and 22 genes.

reaction | equation | compartment | EC | gene rule | PMID
Malic enzyme (NAD) | L-Malate + NAD+ -> CO2 + NADH + Pyruvate | cytosol | 1.1.1.38, 1.1.1.39 | ABAYE_RS18525 or ABAYE_RS06135 | -
Phosphoenolpyruvate synthase | ATP + H2O + Pyruvate -> AMP + 2 H+ + Phosphoenolpyruvate + Phosphate | cytosol | 2.7.9.2 | ABAYE_RS07365 | -
Phosphoenolpyruvate carboxylase | CO2 + H2O + Phosphoenolpyruvate -> H+ + Oxaloacetate + Phosphate | cytosol | 4.1.1.31 | ABAYE_RS00705 | -
ITPOXAL | ITP + Oxaloacetate <-> CO2 + IDP + Phosphoenolpyruvate | cytosol | - | - | -
L24DC | CO2 + Pyruvate <-> Enol-oxaloacetate | cytosol | - | ABAYE_RS05590 | -
Malic enzyme (NADP) | L-Malate + NADP+ -> CO2 + NADPH + Pyruvate | cytosol | 1.1.1.40 | ABAYE_RS18525 or ABAYE_RS06135 | -
(S)-Malate:(acceptor) oxidoreductase | FAD + L-Malate -> FADH2 + Oxaloacetate | cytosol | 1.1.5.4 | ABAYE_RS14305 | -
Aldehyde dehydrogenase (acetaldehyde, NADP) | Acetaldehyde + H2O + NADP+ <-> Acetate + 2 H+ + NADPH | cytosol | 1.2.1.4, 1.2.1.-, 1.2.1.5 | ABAYE_RS05595 or ABAYE_RS07685 or ABAYE_RS11785 or ABAYE_RS14150 | -
Acetate kinase | Acetate + ATP <-> Acetyl phosphate + ADP | cytosol | 2.7.2.15, 2.7.2.1 | ABAYE_RS16330 | -
Phosphotransacetylase | Acetyl-CoA + Phosphate <-> Acetyl phosphate + CoA | cytosol | 2.3.1.8 | ABAYE_RS06135 or ABAYE_RS16335 | -
AADb | Acetate + ATP <-> Acetyl-adenylate + Diphosphate | cytosol | - | ABAYE_RS01415 or ABAYE_RS07465 or ABAYE_RS18700 | -
AADa | Acetyl-adenylate + CoA <-> Acetyl-CoA + AMP | cytosol | - | ABAYE_RS01415 or ABAYE_RS07465 or ABAYE_RS18700 | -
Acetyl-CoA C-acetyltransferase | 2 Acetyl-CoA -> Acetoacetyl-CoA + CoA | cytosol | 2.3.1.9 | ABAYE_RS03690 or ABAYE_RS03735 or ABAYE_RS09825 or ABAYE_RS11665 | -
Lactoylglutathione lyase | Reduced glutathione + Methylglyoxal <-> (R)-S-Lactoylglutathione | cytosol | 4.4.1.5 | ABAYE_RS05715 | -
Hydroxyacylglutathione hydrolase | H2O + (R)-S-Lactoylglutathione -> Reduced glutathione + H+ + D-Lactate | cytosol | 3.1.2.6 | ABAYE_RS07230 or ABAYE_RS09945 | -

Subsystem: Pyruvate metabolism